Tetrahydrofolate interconversion in Rickettsia typhi (strain ATCC VR-144 / Wilmington)

Class: One-carbon metabolism

Member: Bifunctional protein FolD, gene folD (RT0501), UniProt Q68WL9, EC 1.5.1.5, 3.5.4.9
  (6R)-5,10-methylene-5,6,7,8-tetrahydrofolate + NADP(+) = (6R)-5,10-methenyltetrahydrofolate + NADPH [RHEA:22812]
  (6R)-5,10-methenyltetrahydrofolate + H2O = (6R)-10-formyltetrahydrofolate + H(+) [RHEA:23700]
  Evidence for the pathway: by sequence model
Member: Serine hydroxymethyltransferase, gene glyA (RT0728), UniProt Q68W07, EC 2.1.2.1
  (6R)-5,10-methylene-5,6,7,8-tetrahydrofolate + glycine + H2O = (6S)-5,6,7,8-tetrahydrofolate + L-serine [RHEA:15481]
  Cofactors: pyridoxal 5'-phosphate
  Location: Cytoplasm
  Evidence for the pathway: by sequence model
